Possible Homo sapiens genes, matched automatically to the figure's text: HTT, SHANK3, AUTS2, BDNF, ERBB4, NRG1, TAM, ELMO2, RAC1

Caption: Putative schematic of the Rac1 signaling pathways involved in different neurodevelopmental disorders. The upstream effector, such as Kal-7, AUTS2, NMDAR, or FMRP, activates or inhibits Rac1 activity to modulate its downstream signaling cascades, primarily via the PAK-cofilin pathway, which orchestrates neuronal cell migration, spinogenesis, and synaptic plasticity. Abnormalities in this Rac1-related signaling complex are common features of neurodevelopmental disorders. The dashed lines indicate certain mechanisms that remain unclear and require further investigation.
Paper: Stress-Sensitive Protein Rac1 and Its Involvement in Neurodevelopmental Disorders. Xiaohui Wang, et al. Neural Plast. 2020;2020:8894372. PMC7707960, F2
Pathway figure: Putative schematic of the Rac1 signaling pathways involved in different neurodevelopmental disorders
